Type: protein family
Organism: Homo sapiens

Targets:
[this protein family] up-regulates ABI1 by phosphorylation. PMID 21419341
[this protein family] up-regulates the activity of ALOX5 by phosphorylation. PMID 12670876
[this protein family] up-regulates ARHGEF2 by phosphorylation. PMID 18211802
[this protein family] up-regulates ATF2 by phosphorylation. PMID 12110590
[this protein family] up-regulates BCL2 by phosphorylation. PMID 10669763
[this protein family] up-regulates CAD by phosphorylation. PMID 15890648
[this protein family] up-regulates CAPN2 by phosphorylation. PMID 14993287
[this protein family] up-regulates CEBPB by phosphorylation. PMID 19327116
[this protein family] up-regulates CTTN by phosphorylation. PMID 20444238
[this protein family] up-regulates ELK1 by phosphorylation. PMID 7889942
[this protein family] up-regulates ESR1 by phosphorylation. PMID 17615152
[this protein family] up-regulates FOS by phosphorylation. PMID 7816602
[this protein family] up-regulates the activity of GAB1 by phosphorylation. PMID 15379552
[this protein family] up-regulates GAB2 by phosphorylation. PMID 15356145
[this protein family] up-regulates GRB10 by phosphorylation. PMID 15952796
[this protein family] up-regulates GTF2I by phosphorylation. PMID 10648599
[this protein family] up-regulates HIF1A by phosphorylation. PMID 18519666
[this protein family] up-regulates IL16 by phosphorylation. PMID 14768064
[this protein family] up-regulates the activity of IRX2 by phosphorylation. PMID 15133517
[this protein family] up-regulates JUN by phosphorylation. PMID 12169099
[this protein family] up-regulates JUND by phosphorylation. PMID 22327296
[this protein family] up-regulates the activity of LCK by phosphorylation. PMID 8618896
[this protein family] up-regulates the activity of LIPE by phosphorylation. PMID 11581251
[this protein family] up-regulates LRP6 by phosphorylation. PMID 20974802
[this protein family] up-regulates MAPKAPK2 by phosphorylation. PMID 14967450
[this protein family] up-regulates MCL1 by phosphorylation. PMID 18676833
[this protein family] up-regulates MED1 by phosphorylation. PMID 12356758
[this protein family] stabilizes METTL3 by phosphorylation. PMID 33217317
[this protein family] up-regulates MKNK1 by phosphorylation. PMID 9155018
[this protein family] up-regulates MKNK2 by phosphorylation. PMID 9155017
[this protein family] up-regulates the activity of MYC by phosphorylation. PMID 32482868
[this protein family] up-regulates NCF1 by phosphorylation. PMID 16778989
[this protein family] up-regulates NCOA1 by phosphorylation. PMID 12163482
[this protein family] up-regulates NFATC4 by phosphorylation. PMID 15657420
[this protein family] stabilizes PCBP2 by phosphorylation at Thr213. PMID 17475908
[this protein family] up-regulates PLA2G4A by phosphorylation. PMID 8381049
[this protein family] up-regulates the activity of PLCB1 by phosphorylation. PMID 11287604
[this protein family] up-regulates PML by phosphorylation. PMID 15093545
[this protein family] up-regulates the activity of PPARA by phosphorylation. PMID 10187842
[this protein family] up-regulates the activity of PTPN7 by phosphorylation. PMID 16226275
[this protein family] up-regulates the activity of PTPRR by phosphorylation. PMID 11493009
[this protein family] up-regulates PTTG1 by phosphorylation. PMID 10906323
[this protein family] up-regulates the activity of RCAN1 by phosphorylation. PMID 12063245
[this protein family] up-regulates the activity of RPS6K (protein family) by phosphorylation. PMID 12832467
[this protein family] up-regulates the activity of RPS6KA1 by phosphorylation. PMID 8387505
[this protein family] up-regulates RPS6KA2 by phosphorylation. PMID 8939914
[this protein family] up-regulates RPS6KA3 by phosphorylation. PMID 10980595
[this protein family] up-regulates RPS6KA5 by phosphorylation. PMID 15568999
[this protein family] up-regulates the activity of RPS6KB1 by phosphorylation. PMID 14967450
[this protein family] up-regulates the activity of RPTOR by phosphorylation; target in mTORC1. PMID 21071439
[this protein family] up-regulates SMAD2 by phosphorylation. PMID 10197981
[this protein family] up-regulates SMAD4 by phosphorylation. PMID 12801888
[this protein family] up-regulates SP1 by phosphorylation. PMID 11904305
[this protein family] up-regulates SP3 by phosphorylation. PMID 17685427
[this protein family] up-regulates SPHK1 by phosphorylation. PMID 14532121
[this protein family] up-regulates SPHK2 by phosphorylation. PMID 17311928
[this protein family] up-regulates the activity of SREBF1 by phosphorylation. PMID 10915800
[this protein family] up-regulates SREBF2 by phosphorylation. PMID 14988395
[this protein family] up-regulates STAT5A by phosphorylation. PMID 10194762
[this protein family] up-regulates TH by phosphorylation. PMID 7901013
[this protein family] up-regulates TWIST1 by phosphorylation. PMID 21502402
[this protein family] down-regulates AMPH by phosphorylation. PMID 15262992
[this protein family] down-regulates ARRB1 by phosphorylation. PMID 10347142
[this protein family] down-regulates BAD by phosphorylation. PMID 19777442
[this protein family] destabilizes BCL2L11 by phosphorylation. PMID 15486195
[this protein family] down-regulates BCL6 by phosphorylation. PMID 9649500
[this protein family] down-regulates BRAF by phosphorylation. PMID 16508002
[this protein family] down-regulates CALD1 by phosphorylation. PMID 10514499
[this protein family] down-regulates CASP8 by phosphorylation. PMID 24342355
[this protein family] down-regulates the activity of CASP9 by phosphorylation. PMID 12792650
[this protein family] down-regulates CDKN1B by phosphorylation. PMID 10931950
[this protein family] down-regulates CEBPA by phosphorylation. PMID 14701740
[this protein family] down-regulates CIC by phosphorylation. PMID 21087211
[this protein family] down-regulates CIITA by phosphorylation. PMID 18245089
[this protein family] down-regulates DUSP1 by phosphorylation. PMID 16286470
[this protein family] down-regulates DUSP6 by phosphorylation. PMID 15632084
[this protein family] down-regulates EGFR by phosphorylation. PMID 1651322
[this protein family] down-regulates ETV6 by phosphorylation. PMID 15060146
[this protein family] down-regulates FGFR1 by phosphorylation. PMID 23405013
[this protein family] destabilizes FOXO (protein family) by phosphorylation. PMID 19282669
[this protein family] destabilizes FOXO3 by phosphorylation. PMID 19282669
[this protein family] down-regulates the activity of GJA1 by phosphorylation. PMID 9535909
[this protein family] down-regulates GSK3B by phosphorylation. PMID 16039586
[this protein family] down-regulates the activity of GSK3B/Axin/APC (complex) by phosphorylation. PMID 28646232
[this protein family] down-regulates the activity of IRS1 by phosphorylation. PMID 12510059
[this protein family] down-regulates JAK2 by phosphorylation. PMID 16705159
[this protein family] down-regulates KLC1 by phosphorylation. PMID 21385839
[this protein family] down-regulates LIFR by phosphorylation. PMID 7777512
[this protein family] down-regulates MBP by phosphorylation. PMID 16401070
[this protein family] down-regulates the activity of MCRIP1 by phosphorylation. PMID 25728771
[this protein family] destabilizes MITF by phosphorylation. PMID 10841026
[this protein family] down-regulates MRTFA by phosphorylation. PMID 18694962
[this protein family] down-regulates MYB by phosphorylation. PMID 8798443
[this protein family] down-regulates NOXA1 by phosphorylation. PMID 20230789
[this protein family] down-regulates NR3C1 by phosphorylation. PMID 9199329
[this protein family] down-regulates NUP50 by phosphorylation. PMID 19767751
[this protein family] down-regulates PAK1 by phosphorylation. PMID 14993270
[this protein family] down-regulates PCYT1A by phosphorylation. PMID 15788406
[this protein family] down-regulates PDE4D by phosphorylation. PMID 10828059
[this protein family] down-regulates PGR by phosphorylation. PMID 10655479
[this protein family] down-regulates POLR2A by phosphorylation. PMID 14662762
[this protein family] down-regulates POU5F1 by phosphorylation. PMID 23024368
[this protein family] down-regulates PPP2R5C by phosphorylation. PMID 16456541
[this protein family] down-regulates RAF1 by phosphorylation. PMID 16407412
[this protein family] down-regulates the activity of RXRA by phosphorylation. PMID 17604322
[this protein family] destabilizes SCNN1B by phosphorylation. PMID 11805112
[this protein family] destabilizes SCNN1G by phosphorylation. PMID 11805112
[this protein family] down-regulates SMAD1 by phosphorylation. PMID 10197981
[this protein family] down-regulates SMAD3 by phosphorylation. PMID 10197981
[this protein family] down-regulates SOS1 by phosphorylation. PMID 8816480
[this protein family] down-regulates the activity of STK11 by phosphorylation. PMID 25846811
[this protein family] down-regulates the activity of STMN1 by phosphorylation. PMID 9731215
[this protein family] destabilizes TCF3 by phosphorylation. PMID 14592976
[this protein family] down-regulates TFCP2 by phosphorylation. PMID 19237534
[this protein family] down-regulates the activity of THRB by phosphorylation. PMID 12809513
[this protein family] down-regulates TOB1 by phosphorylation. PMID 12050114
[this protein family] down-regulates the activity of TSC2 by phosphorylation. PMID 15851026
[this protein family] down-regulates UBTF by phosphorylation. PMID 11741541
[this protein family] down-regulates the activity of XPO5 by phosphorylation. PMID 27846390
[this protein family] acts, with unknown effect, on APBB1 by phosphorylation. PMID 14697653
[this protein family] acts, with unknown effect, on ARHGAP26 by phosphorylation. PMID 9525907
[this protein family] acts, with unknown effect, on EWSR1 by phosphorylation. PMID 19076070
[this protein family] acts, with unknown effect, on KRT8 by phosphorylation. PMID 16554440
[this protein family] acts, with unknown effect, on NUP153 by phosphorylation. PMID 19767751
[this protein family] acts, with unknown effect, on RPS3 by phosphorylation. PMID 15950189
[this protein family] acts, with unknown effect, on WWC1 by phosphorylation. PMID 24269383
[this protein family] acts, with unknown effect, on mTORC1 (complex) by phosphorylation. PMID 21071439
[this protein family] down-regulates the activity of PPARG by relocalization. PMID 18596912

Regulator: Gbeta
Identifier: SIGNOR-PF4
Members: GNB5, GNB3, GNB1, GNB2, GNB4